Caption: Cytokinin biosynthetic and catabolic pathways. Enzymes in blue are known and have been identified in kiwifruit; enzymes in grey are unknown and/or not identified in kiwifruit. Modified from [,]. βGLU, β-glucosidase; CK, cytokinin; CK-N-GT, cytokinin N-glucosyltransferase; CKX, cytokinin dehydrogenase; CYP735A, cytokinin hydroxylase; cZ, cis-zeatin; cZR, cZ riboside; cZRM(/D/T)P, cZ nucleotides; DMAPP, dimethylallyl pyrophosphate; DZ, dihydrozeatin; DZR, DZ, riboside; DZRM(/D/T)P, DZ nucleotides; HMGR, 3-hydroxy-3-methylglutaryl-coenzyme A reductase; iP, N6-(Δ2-isopentenyl)adenine; iPR, iP riboside; iPRM(/D/T)P, iP nucleotides; IPT, adenosine phosphate-isopentenyltransferase; MEP, methylerythritol phosphate pathway; LOG, LONELY GUY (cytokinin riboside 5’-monophosphate phosphoribohydrolase); MVA, mevalonate pathway; tRNA, transfer RNA; tZ, trans-zeatin; tZR, tZ riboside; tZRM(/D/T)P, tZ nucleotides; ZOG, zeatin O-glucosyltransferase.
Paper: Phytohormone and Transcriptomic Analysis Reveals Endogenous Cytokinins Affect Kiwifruit Growth under Restricted Carbon Supply. Simona Nardozza, et al. Metabolites. 2020 Jan;10(1):23. PMC7022440, F5
Pathway figure: Cytokinin biosynthetic and catabolic pathways
